Target: RNF19B
Organism: Homo sapiens
Identifier: Q6ZMZ0
Protein name: E3 ubiquitin-protein ligase RNF19B

Regulation collected from pathway and interaction resources:
UBE2L3 (Ubiquitin-conjugating enzyme E2 L3) activates RNF19B [HINT, SIGNOR, SPIKE; PMID 16709802, 29643511]
BIRC6+RPS27A complex activates RNF19B [SIGNOR; PMID 34199813]
BIRC6+UBA52 complex activates RNF19B [SIGNOR; PMID 34199813]
BIRC6+UBB complex activates RNF19B [SIGNOR; PMID 34199813]
BIRC6+UBC complex activates RNF19B [SIGNOR; PMID 34199813]
RPS27A+UBE2A complex activates RNF19B [SIGNOR; PMID 34199813]
RPS27A+UBE2B complex activates RNF19B [SIGNOR; PMID 34199813]
RPS27A+UBE2C complex activates RNF19B [SIGNOR; PMID 34199813]
RPS27A+UBE2D1 complex activates RNF19B [SIGNOR; PMID 34199813]
RPS27A+UBE2D2 complex activates RNF19B [SIGNOR; PMID 34199813]
RPS27A+UBE2D3 complex activates RNF19B [SIGNOR; PMID 34199813]
RPS27A+UBE2D4 complex activates RNF19B [SIGNOR; PMID 34199813]
RPS27A+UBE2E1 complex activates RNF19B [SIGNOR; PMID 34199813]
RPS27A+UBE2E2 complex activates RNF19B [SIGNOR; PMID 34199813]
RPS27A+UBE2E3 complex activates RNF19B [SIGNOR; PMID 34199813]
RPS27A+UBE2G1 complex activates RNF19B [SIGNOR; PMID 34199813]
RPS27A+UBE2G2 complex activates RNF19B [SIGNOR; PMID 34199813]
RPS27A+UBE2H complex activates RNF19B [SIGNOR; PMID 34199813]
RPS27A+UBE2I complex activates RNF19B [SIGNOR; PMID 34199813]
RPS27A+UBE2J1 complex activates RNF19B [SIGNOR; PMID 34199813]
RPS27A+UBE2J2 complex activates RNF19B [SIGNOR; PMID 34199813]
RPS27A+UBE2K complex activates RNF19B [SIGNOR; PMID 34199813]
RPS27A+UBE2L3 complex activates RNF19B [SIGNOR; PMID 34199813]
RPS27A+UBE2L5 complex activates RNF19B [SIGNOR; PMID 34199813]
RPS27A+UBE2L6 complex activates RNF19B [SIGNOR; PMID 34199813]
RPS27A+UBE2M complex activates RNF19B [SIGNOR; PMID 34199813]
RPS27A+UBE2N complex activates RNF19B [SIGNOR; PMID 34199813]
RPS27A+UBE2NL complex activates RNF19B [SIGNOR; PMID 34199813]
RPS27A+UBE2Q1 complex activates RNF19B [SIGNOR; PMID 34199813]
RPS27A+UBE2Q2 complex activates RNF19B [SIGNOR; PMID 34199813]
RPS27A+UBE2R2 complex activates RNF19B [SIGNOR; PMID 34199813]
RPS27A+UBE2S complex activates RNF19B [SIGNOR; PMID 34199813]
RPS27A+UBE2T complex activates RNF19B [SIGNOR; PMID 34199813]
RPS27A+UBE2U complex activates RNF19B [SIGNOR; PMID 34199813]
RPS27A+UBE2V1 complex activates RNF19B [SIGNOR; PMID 34199813]
RPS27A+UBE2V2 complex activates RNF19B [SIGNOR; PMID 34199813]
RPS27A+UBE2W complex activates RNF19B [SIGNOR; PMID 34199813]
RPS27A+UBE2Z complex activates RNF19B [SIGNOR; PMID 34199813]
UBA52+UBE2A complex activates RNF19B [SIGNOR; PMID 34199813]
UBA52+UBE2B complex activates RNF19B [SIGNOR; PMID 34199813]
UBA52+UBE2C complex activates RNF19B [SIGNOR; PMID 34199813]
UBA52+UBE2D1 complex activates RNF19B [SIGNOR; PMID 34199813]
UBA52+UBE2D2 complex activates RNF19B [SIGNOR; PMID 34199813]
UBA52+UBE2D3 complex activates RNF19B [SIGNOR; PMID 34199813]
UBA52+UBE2D4 complex activates RNF19B [SIGNOR; PMID 34199813]
UBA52+UBE2E1 complex activates RNF19B [SIGNOR; PMID 34199813]
UBA52+UBE2E2 complex activates RNF19B [SIGNOR; PMID 34199813]
UBA52+UBE2E3 complex activates RNF19B [SIGNOR; PMID 34199813]
UBA52+UBE2G1 complex activates RNF19B [SIGNOR; PMID 34199813]
UBA52+UBE2G2 complex activates RNF19B [SIGNOR; PMID 34199813]
UBA52+UBE2H complex activates RNF19B [SIGNOR; PMID 34199813]
UBA52+UBE2I complex activates RNF19B [SIGNOR; PMID 34199813]
UBA52+UBE2J1 complex activates RNF19B [SIGNOR; PMID 34199813]
UBA52+UBE2J2 complex activates RNF19B [SIGNOR; PMID 34199813]
UBA52+UBE2K complex activates RNF19B [SIGNOR; PMID 34199813]
UBA52+UBE2L3 complex activates RNF19B [SIGNOR; PMID 34199813]
UBA52+UBE2L5 complex activates RNF19B [SIGNOR; PMID 34199813]
UBA52+UBE2L6 complex activates RNF19B [SIGNOR; PMID 34199813]
UBA52+UBE2M complex activates RNF19B [SIGNOR; PMID 34199813]
UBA52+UBE2N complex activates RNF19B [SIGNOR; PMID 34199813]
UBA52+UBE2NL complex activates RNF19B [SIGNOR; PMID 34199813]
UBA52+UBE2Q1 complex activates RNF19B [SIGNOR; PMID 34199813]
UBA52+UBE2Q2 complex activates RNF19B [SIGNOR; PMID 34199813]
UBA52+UBE2R2 complex activates RNF19B [SIGNOR; PMID 34199813]
UBA52+UBE2S complex activates RNF19B [SIGNOR; PMID 34199813]
UBA52+UBE2T complex activates RNF19B [SIGNOR; PMID 34199813]
UBA52+UBE2U complex activates RNF19B [SIGNOR; PMID 34199813]
UBA52+UBE2V1 complex activates RNF19B [SIGNOR; PMID 34199813]
UBA52+UBE2V2 complex activates RNF19B [SIGNOR; PMID 34199813]
UBA52+UBE2W complex activates RNF19B [SIGNOR; PMID 34199813]
UBA52+UBE2Z complex activates RNF19B [SIGNOR; PMID 34199813]
UBB+UBE2A complex activates RNF19B [SIGNOR; PMID 34199813]
UBB+UBE2B complex activates RNF19B [SIGNOR; PMID 34199813]
UBB+UBE2C complex activates RNF19B [SIGNOR; PMID 34199813]
UBB+UBE2D1 complex activates RNF19B [SIGNOR; PMID 34199813]
UBB+UBE2D2 complex activates RNF19B [SIGNOR; PMID 34199813]
UBB+UBE2D3 complex activates RNF19B [SIGNOR; PMID 34199813]
UBB+UBE2D4 complex activates RNF19B [SIGNOR; PMID 34199813]
UBB+UBE2E1 complex activates RNF19B [SIGNOR; PMID 34199813]
UBB+UBE2E2 complex activates RNF19B [SIGNOR; PMID 34199813]
UBB+UBE2E3 complex activates RNF19B [SIGNOR; PMID 34199813]
UBB+UBE2G1 complex activates RNF19B [SIGNOR; PMID 34199813]
UBB+UBE2G2 complex activates RNF19B [SIGNOR; PMID 34199813]
UBB+UBE2H complex activates RNF19B [SIGNOR; PMID 34199813]
UBB+UBE2I complex activates RNF19B [SIGNOR; PMID 34199813]
UBB+UBE2J1 complex activates RNF19B [SIGNOR; PMID 34199813]
UBB+UBE2J2 complex activates RNF19B [SIGNOR; PMID 34199813]
UBB+UBE2K complex activates RNF19B [SIGNOR; PMID 34199813]
UBB+UBE2L3 complex activates RNF19B [SIGNOR; PMID 34199813]
UBB+UBE2L5 complex activates RNF19B [SIGNOR; PMID 34199813]
UBB+UBE2L6 complex activates RNF19B [SIGNOR; PMID 34199813]
UBB+UBE2M complex activates RNF19B [SIGNOR; PMID 34199813]
UBB+UBE2N complex activates RNF19B [SIGNOR; PMID 34199813]
UBB+UBE2NL complex activates RNF19B [SIGNOR; PMID 34199813]
UBB+UBE2Q1 complex activates RNF19B [SIGNOR; PMID 34199813]
UBB+UBE2Q2 complex activates RNF19B [SIGNOR; PMID 34199813]
UBB+UBE2R2 complex activates RNF19B [SIGNOR; PMID 34199813]
UBB+UBE2S complex activates RNF19B [SIGNOR; PMID 34199813]
UBB+UBE2T complex activates RNF19B [SIGNOR; PMID 34199813]
UBB+UBE2U complex activates RNF19B [SIGNOR; PMID 34199813]
UBB+UBE2V1 complex activates RNF19B [SIGNOR; PMID 34199813]
UBB+UBE2V2 complex activates RNF19B [SIGNOR; PMID 34199813]
UBB+UBE2W complex activates RNF19B [SIGNOR; PMID 34199813]
UBB+UBE2Z complex activates RNF19B [SIGNOR; PMID 34199813]
UBC+UBE2A complex activates RNF19B [SIGNOR; PMID 34199813]
UBC+UBE2B complex activates RNF19B [SIGNOR; PMID 34199813]
UBC+UBE2C complex activates RNF19B [SIGNOR; PMID 34199813]
UBC+UBE2D1 complex activates RNF19B [SIGNOR; PMID 34199813]
UBC+UBE2D2 complex activates RNF19B [SIGNOR; PMID 34199813]
UBC+UBE2D3 complex activates RNF19B [SIGNOR; PMID 34199813]
UBC+UBE2D4 complex activates RNF19B [SIGNOR; PMID 34199813]
UBC+UBE2E1 complex activates RNF19B [SIGNOR; PMID 34199813]
UBC+UBE2E2 complex activates RNF19B [SIGNOR; PMID 34199813]
UBC+UBE2E3 complex activates RNF19B [SIGNOR; PMID 34199813]
UBC+UBE2G1 complex activates RNF19B [SIGNOR; PMID 34199813]
UBC+UBE2G2 complex activates RNF19B [SIGNOR; PMID 34199813]
UBC+UBE2H complex activates RNF19B [SIGNOR; PMID 34199813]
UBC+UBE2I complex activates RNF19B [SIGNOR; PMID 34199813]
UBC+UBE2J1 complex activates RNF19B [SIGNOR; PMID 34199813]
UBC+UBE2J2 complex activates RNF19B [SIGNOR; PMID 34199813]
UBC+UBE2K complex activates RNF19B [SIGNOR; PMID 34199813]
UBC+UBE2L3 complex activates RNF19B [SIGNOR; PMID 34199813]
UBC+UBE2L5 complex activates RNF19B [SIGNOR; PMID 34199813]
UBC+UBE2L6 complex activates RNF19B [SIGNOR; PMID 34199813]
UBC+UBE2M complex activates RNF19B [SIGNOR; PMID 34199813]
UBC+UBE2N complex activates RNF19B [SIGNOR; PMID 34199813]
UBC+UBE2NL complex activates RNF19B [SIGNOR; PMID 34199813]
UBC+UBE2Q1 complex activates RNF19B [SIGNOR; PMID 34199813]
UBC+UBE2Q2 complex activates RNF19B [SIGNOR; PMID 34199813]
UBC+UBE2R2 complex activates RNF19B [SIGNOR; PMID 34199813]
UBC+UBE2S complex activates RNF19B [SIGNOR; PMID 34199813]
UBC+UBE2T complex activates RNF19B [SIGNOR; PMID 34199813]
UBC+UBE2U complex activates RNF19B [SIGNOR; PMID 34199813]
UBC+UBE2V1 complex activates RNF19B [SIGNOR; PMID 34199813]
UBC+UBE2V2 complex activates RNF19B [SIGNOR; PMID 34199813]
UBC+UBE2W complex activates RNF19B [SIGNOR; PMID 34199813]
UBC+UBE2Z complex activates RNF19B [SIGNOR; PMID 34199813]
UBE2E2 (Ubiquitin-conjugating enzyme E2 E2) activates RNF19B [SIGNOR; PMID 16709802]
EZH2 (Histone-lysine N-methyltransferase EZH2) induces transcription of RNF19B [IntAct; PMID 25417162]
FOXP3 (Forkhead box protein P3) regulates transcription of RNF19B [HTRIdb; PMID 20554955]
Binding partners, no direction known: AP1M1 [HINT, HuRI, IntAct; PMID 33961781, 32296183]

Intercellular roles and location: intracellular, transmembrane